# cis,cis-2,4-Dihydroxy-5-methyl-6-oxo-2,4-hexadienoate
KEGG compound C18318

Properties:
* Formula: C7H8O5
* Exact mass: 172.0372
* Mol weight: 172.14

Reactions:
* 2,4,5-Trihydroxytoluene + Oxygen <=> cis,cis-2,4-Dihydroxy-5-methyl-6-oxo-2,4-hexadienoate (R09237, EC 1.13.11.-)
* cis,cis-2,4-Dihydroxy-5-methyl-6-oxo-2,4-hexadienoate + H2O <=> (S)-Methylmalonate semialdehyde + Pyruvate (R09238, EC 3.7.1.-)

Pathways:
* Nitrotoluene degradation (map00633)
* Microbial metabolism in diverse environments (map01120)

Cross-references:
* PubChem: 103061500
* ChEBI: 81669
